Organism: Homo sapiens
Source: HPA subcellular, location

Members (7):
ABITRAM, CENPC, DSN1, INCENP, KLHDC4, NUF2, SGO1

Category: Kinetochore